TP53I3: innate immunity interactions
Curated in InnateDB. Organism: Homo sapiens.

- PTGS2 physically associates with TP53I3 promoter (physical association; TP53I3 DNA). chromatin immunoprecipitation assay, epithelial cell, ovary adenocarcinoma cell line, PMID 21187340